# MRGPRX2
Class: G protein-coupled receptor
Family: Class A Orphans with emerging pharmacology
Genes: human MRGPRX2

Ligands:
Endogenous: PAMP-20 [ADM] (agonist, full agonist, selective; human; PMID 15823563)
(R)-ZINC-3573 (agonist, selective; pEC50 6.1; human; PMID 28288109)
ERAS-5024 (agonist; pEC50 5.4; human; PMID 37321326)
GPR15L [GPR15LG] (agonist; pEC50 5.7; human; PMID 35704588)
PAMP-12 (human) (agonist, full agonist, selective; pEC50 7.2-7.7; human; PMID 15823563)
SRIF-28 [SST|Sst|Sst] (agonist; pEC50 5.4; human; PMID 23396314)
TAN-67 (agonist; pEC50 5.7; human; PMID 23396314, 28288109, 11765135)
compound 2 [PMID: 19230660] (agonist, full agonist; pEC50 6.5; human; PMID 19230660)
compound 48/80 (agonist; pEC50 5.7; human; PMID 28288109)
cortistatin-14 [Cort|Cort] (agonist, full agonist; pEC50 6.9-7.6; human; PMID 12915402, 15823563, 23396314, 28288109)
substance P [TAC1|Tac1|Tac1] (agonist; pEC50 6.0; human; PMID 28288109, 25517090)
QWF (antagonist; human; PMID 27734033)
setomagpran (antagonist, inverse agonist; pIC50 7.0; human)
setomagpran (antagonist, inverse agonist; pIC50 6.5; human; PMID 38971540)